Reaction: Reduced acceptor (MNXM1102420) + (2E)-tetradecenoyl-CoA (MNXM1104173) = tetradecanoyl-CoA (MNXM1104283) + Acceptor (MNXM8975)
Not balanced or not checked.
Compounds:
- Reduced acceptor (MNXM1102420; sabiorkM:3063)
- (2E)-tetradecenoyl-CoA (MNXM1104173; chebi:61405), C35H56N7O17P3S, charge -4, SMILES CCCCCCCCCCC/C=C/C(=O)SCCNC(=O)CCNC(=O)[C@H](O)C(C)(C)COP(=O)([O-])OP(=O)([O-])OC[C@H]1O[C@@H](N2C=NC3=C2N=CN=C3N)[C@H](O)[C@@H]1OP(=O)([O-])[O-]
- tetradecanoyl-CoA (MNXM1104283; chebi:57385), C35H58N7O17P3S, charge -4, SMILES CCCCCCCCCCCCCC(=O)SCCNC(=O)CCNC(=O)[C@H](O)C(C)(C)COP(=O)([O-])OP(=O)([O-])OC[C@H]1O[C@@H](N2C=NC3=C2N=CN=C3N)[C@H](O)[C@@H]1OP(=O)([O-])[O-]
- Acceptor (MNXM8975; keggC:C00028)

The same reaction in each source database:
- SABIO-RK: Myristoyl-CoA + Acceptor = trans-Tetradec-2-enoyl-CoA + Reduced acceptor

Names: long-chain-acyl-CoA dehydrogenase
EC numbers: 1.3.8.8 (long-chain-acyl-CoA dehydrogenase)
Source identifiers: SABIO-RK 6818
MetaNetX MNXR132971
